Ammonium Chloride
Mus musculus, Comparative Toxicogenomics Database, MeSH D000643

Ammonium Chloride results in increased expression of mRNA:
- Bbc3, Bcl2l1, Bcl2l11, Pten, Trp53 (PMID 31310755)

Ammonium Chloride results in increased expression of protein:
- Gls, Slc9a3, PCK (PMID 18287403)
- Hmox1 (PMID 27867098)
- Rbpj (PMID 22302987)

Ammonium Chloride results in decreased phosphorylation of protein:
- Mtor, Rps6kb1 (PMID 31310755)

Ammonium Chloride results in increased expression of protein modified form:
- Map1lc3b (PMID 31310755)

Ammonium Chloride results in increased cleavage of protein:
- Parp1 (PMID 31310755)

Ammonium Chloride results in decreased degradation of protein:
- Plin1 (PMID 17488708)

Interactions in context:
- GRIN2B protein affects the susceptibility to Ammonium Chloride (PMID 12971910)
- GRIN2C protein affects the susceptibility to Ammonium Chloride (PMID 12971910)
- traxoprodil mesylate promotes the reaction [GRIN2C protein affects the susceptibility to Ammonium Chloride] (PMID 12971910)
- Losartan inhibits the reaction [Ammonium Chloride results in increased expression of NHE3 protein] (PMID 18287403)
- NOS1 protein affects the susceptibility to Ammonium Chloride (PMID 12971910)
- Ammonium Chloride inhibits the reaction [Nelfinavir results in increased degradation of PLIN1 protein] (PMID 17488708)

Effects on cell and tissue processes:
- Ammonium Chloride results in increased apoptotic chromosome condensation, in Skin, Cell Line, Tumor (PMID 31310755)
- Ammonium Chloride results in increased apoptotic DNA fragmentation, in Skin, Cell Line, Tumor (PMID 31310755)
- [Ammonium Chloride results in increased autophagosome assembly] which results in increased autolysosome, in Skin, Cell Line, Tumor (PMID 31310755)
- [Ammonium Chloride results in increased autophagosome assembly] which results in increased autophagosome, in Skin, Cell Line, Tumor (PMID 31310755)
- Ammonium Chloride results in increased autophagosome assembly, in Skin, Cell Line, Tumor (PMID 31310755)
- Ammonium Chloride results in decreased cell-abiotic substrate adhesion, in Skin, Cell Line, Tumor (PMID 31310755)
- Ammonium Chloride affects the reaction [bafilomycin A1 results in decreased cellular metabolic process], in Skin, Cell Line, Tumor (PMID 31310755)
- Ammonium Chloride affects the reaction [Chloroquine results in decreased cellular metabolic process], in Skin, Cell Line, Tumor (PMID 31310755)
- Ammonium Chloride results in decreased cellular metabolic process, in Skin, Cell Line, Tumor (PMID 31310755)
- bafilomycin A1 affects the reaction [Ammonium Chloride results in decreased cellular metabolic process], in Skin, Cell Line, Tumor (PMID 31310755)
- Chloroquine affects the reaction [Ammonium Chloride results in decreased cellular metabolic process], in Skin, Cell Line, Tumor (PMID 31310755)
- pyrazolanthrone promotes the reaction [Ammonium Chloride results in decreased cellular metabolic process], in Skin, Cell Line, Tumor (PMID 31310755)
- quinoline-val-asp(OMe)-CH2-OPH inhibits the reaction [Ammonium Chloride results in decreased cellular metabolic process], in Skin, Cell Line, Tumor (PMID 31310755)
- SB 203580 promotes the reaction [Ammonium Chloride results in decreased cellular metabolic process], in Skin, Cell Line, Tumor (PMID 31310755)
- Ammonium Chloride results in increased cysteine-type endopeptidase activity involved in apoptotic process, in Skin, Cell Line, Tumor (PMID 31310755)
- Ammonium Chloride inhibits the reaction [INS protein results in increased establishment of protein localization to plasma membrane], in 3T3-L1 Cells (PMID 30591588)
- Ammonium Chloride inhibits the reaction [[INS protein results in increased establishment of protein localization to plasma membrane] which affects the localization of SLC2A4 protein], in 3T3-L1 Cells (PMID 30591588)
- Ammonium Chloride inhibits the reaction [[Glucose co-treated with S 4048] results in increased glucose 6-phosphate metabolic process], in Liver, Hepatocytes, Cells, Cultured (PMID 31974165)
- Ammonium Chloride inhibits the reaction [[[Glucose co-treated with S 4048] results in increased glucose 6-phosphate metabolic process] which results in increased abundance of Glucose-6-Phosphate], in Liver, Hepatocytes, Cells, Cultured (PMID 31974165)
- Ammonium Chloride results in decreased membrane organization, in Skin, Cell Line, Tumor (PMID 31310755)
- Ammonium Chloride results in increased negative regulation of mitochondrial membrane potential, in Skin, Cell Line, Tumor, Intracellular Space (PMID 31310755)
- Ammonium Chloride results in increased phosphatidylserine exposure on apoptotic cell surface, in Skin, Cell Line, Tumor (PMID 31310755)
- pyrazolanthrone promotes the reaction [Ammonium Chloride results in increased phosphatidylserine exposure on apoptotic cell surface], in Skin, Cell Line, Tumor (PMID 31310755)
- SB 203580 promotes the reaction [Ammonium Chloride results in increased phosphatidylserine exposure on apoptotic cell surface], in Skin, Cell Line, Tumor (PMID 31310755)
- Ammonium Chloride results in decreased pH reduction, in Skin, Cell Line, Tumor, Intracellular Space (PMID 31310755)
- Ammonium Chloride promotes the reaction [Rotenone results in increased positive regulation of autophagosome assembly], in Dopaminergic Neurons, Hybrid Cells (PMID 26031332)
- [Ammonium Chloride co-treated with leupeptin] inhibits the reaction [[manganese chloride results in increased abundance of Manganese] which results in decreased protein lipidation], in Astrocytes, Cells, Cultured (PMID 31690173)
- [Ammonium Chloride co-treated with leupeptin] inhibits the reaction [[manganese chloride results in increased abundance of Manganese] which results in decreased protein lipidation], in Corpus Striatum (PMID 31690173)
- Ammonium Chloride results in increased reactive oxygen species biosynthetic process, in Skin, Cell Line, Tumor, Intracellular Space (PMID 31310755)
- Ammonium Chloride results in increased superoxide anion generation, in Skin, Cell Line, Tumor (PMID 31310755)
